# Myb/SANT; GATA
Organism: Homo sapiens
Source: Lambert2018, binding domain

Members (4):
MTA1, MTA2, MTA3, RERE